MNXR195794: reaction in the MetaNetX namespace

Reaction: S-adenosyl-L-homocysteine + 2-Hexaprenyl-6-methoxyphenol + H(+) = S-adenosyl-L-methionine + 2-Hexaprenyl-6-hydroxyphenol
Mass and charge balanced.
Compounds:
- S-adenosyl-L-homocysteine (MNXM1102167; chebi:57856), C14H20N6O5S, charge 0, SMILES NC1=NC=NC2=C1N=CN2[C@@H]1O[C@H](CSCC[C@H]([NH3+])C(=O)[O-])[C@@H](O)[C@H]1O
- 2-Hexaprenyl-6-methoxyphenol (MNXM1369476; keggC:C05802), C37H56O2, charge 0, SMILES COC1=CC=CC(C/C=C(\C)CC/C=C(\C)CC/C=C(\C)CC/C=C(\C)CC/C=C(\C)CCC=C(C)C)=C1O
- H(+) (MNXM1; mnx:PROTON), H, charge 1, SMILES [H+]
- S-adenosyl-L-methionine (MNXM1363767; chebi:59789), C15H23N6O5S, charge 1, SMILES C[S+](CC[C@H]([NH3+])C(=O)[O-])C[C@H]1O[C@@H](N2C=NC3=C2N=CN=C3N)[C@H](O)[C@@H]1O
- 2-Hexaprenyl-6-hydroxyphenol (MNXM1370736; keggC:C05801), C36H54O2, charge 0, SMILES CC(C)=CCC/C(C)=C/CC/C(C)=C/CC/C(C)=C/CC/C(C)=C/CC/C(C)=C/CC1=C(O)C(O)=CC=C1
EC numbers: 2.1.1.-

The same reaction in each source database:
- KEGG R04981: 2-Hexaprenyl-6-hydroxyphenol + S-Adenosyl-L-methionine <=> 2-Hexaprenyl-6-methoxyphenol + S-Adenosyl-L-homocysteine
